Pathway figure: Diagram summarizing differences in expression of interaction genes enriched within the KEGG p53 signaling pathway, and possible interactions of corresponding proteins with the androgen receptor
Paper: Chromosome Y variants from different inbred mouse strains are linked to differences in the morphologic and molecular responses of cardiac cells to postpubertal testosterone. Bastien Llamas, et al. BMC Genomics. 2009;10:150-150. PMC2679052, Figure 7
Automatic matches of the figure's words to Homo sapiens gene names (unchecked): PTEN, AKT1, CDKN1A, CCND1

Caption: Diagram summarizing differences in expression of interaction genes enriched within the KEGG p53 signaling pathway, and possible interactions of corresponding proteins with the androgen receptor. Boxes are in red or green when gene expression is increased or decreased in CX male C57BL/6J mice, respectively. Lines terminating with an arrowhead indicate positive regulation, those terminating with a bar indicate negative regulation. The values represent the ratio of mRNA abundance in CX male C57BL/6J vs C57.YA hearts.
